Ago1 (MGI:MGI:2446630)
Organism: Mus musculus
Type: Gene Ontology causal activity model

Annotated activities:
- Ago1 has RNA binding [PMID 19536157]
- Ago1 has RNA polymerase II cis-regulatory region sequence-specific DNA binding [PMID 22053081]
- Ago1 has miRNA binding [PMID 23185045]
- Ago1 acts causally upstream of or within miRNA metabolic process [PMID 22053081]
- Ago1 acts causally upstream of or within positive regulation of gene expression [PMID 22053081]
- Ago1 acts causally upstream of or within positive regulation of transcription by RNA polymerase II [PMID 22053081]
Other statements:
- Ago1 (located in P-body) [PMID 19898466]
- Ago1 (located in cytoplasm) [PMID 20014101]
- Ago1 (located in cytosol) [PMID 22053081]
- Ago1 (located in nucleus) [PMID 22053081]
- Ago1 (part of RISC complex) [PMID 19536157]